Caption: Key components of ABA metabolism and signaling pathway in rice seed germination.
Paper: Understanding of Hormonal Regulation in Rice Seed Germination. Diankai Gong, et al. Life (Basel). 2022 Jul;12(7):1021. PMC9324290, F1
Pathway figure: Understanding of Hormonal Regulation in Rice Seed Germination
